A KEGG ortholog group

[Functional classification]
KEGG Orthology (KO) > Brite Hierarchies > Protein families: metabolism > Peptidases and inhibitors
Enzymes > 3. Hydrolases > 3.4  Acting on peptide bonds (peptidases) > 3.4.19  Omega peptidases > 3.4.19.12  ubiquitinyl hydrolase 1
Peptidases and inhibitors > Cysteine peptidases > Family C85

The ortholog described above: OTU domain-containing protein 4
KEGG ortholog K13718
Symbol: OTUD4
EC: 3.4.19.12

[Genes in model organisms]
Homo sapiens (human): OTUD4
Mus musculus (house mouse): Otud4
Drosophila melanogaster (fruit fly): otu, CG3251
Rattus norvegicus (rat): Otud4
Danio rerio (zebrafish): otud4

[Cross-references]
GO: 0004843

[References]
Steinhauer WR and Kalfayan LJ. A specific ovarian tumor protein isoform is required for efficient differentiation of germ cells in Drosophila oogenesis. Genes Dev 6:233-43 (1992) PMID:1737618
Mevissen TE et al. OTU deubiquitinases reveal mechanisms of linkage specificity and enable ubiquitin chain restriction analysis. Cell 154:169-84 (2013) PMID:23827681
